MNXR207297: reaction in the MetaNetX namespace

Reaction: hydrogencarbonate (MNXM1094693) [side 1] + 5-trans Prostaglandin D2 (MNXM1119322) [side 2] + glutathione (MNXM490899) [side 1] = hydrogencarbonate (MNXM1094693) [side 2] + 5-trans Prostaglandin D2 (MNXM1119322) [side 1] + glutathione (MNXM490899) [side 2]
Mass and charge balanced. Transport between compartments.
Compounds:
- hydrogencarbonate (MNXM1094693; chebi:17544), CHO3, charge -1, SMILES [H]OC(=O)[O-]
- 5-trans Prostaglandin D2 (MNXM1119322; chebi:156156), C20H32O5, charge 0, SMILES CCCCC[C@H](O)/C=C/[C@H]1C(=O)C[C@H](O)[C@@H]1C/C=C/CCCC(=O)O
- glutathione (MNXM490899; chebi:57925), C10H16N3O6S, charge -1, SMILES [NH3+][C@@H](CCC(=O)N[C@@H](CS)C(=O)NCC(=O)[O-])C(=O)[O-]

The same reaction in each source database:
- VMH r2326: Bicarbonate [cytosol] + Reduced glutathione [cytosol] + prostaglandin D2(1-) [extracellular] => Bicarbonate [extracellular] + Reduced glutathione [extracellular] + prostaglandin D2(1-) [cytosol]
